Regulon: PyrR regulon
Species: Streptococcus equi subsp. zooepidemicus MGCS10565
Database: RegPrecise 3
Biological process: Pyrimidine metabolism
Effector: PyrR
Regulator family: RF00515
Regulog: PyrR - Streptococcaceae
Regulator type: RNA regulatory element
Size: 8 genes in 4 operons
Method: comparative genomics reconstruction; positions are relative to the first gene's start codon

Regulated operons:
Operon pyrF-pyrE
  Element: AGTTACCTTTAAGTG... at -226 (score 58.9)
  pyrF (Sez_1159): Orotidine 5'-phosphate decarboxylase (EC 4.1.1.23)
  pyrE (Sez_1158): Orotate phosphoribosyltransferase (EC 2.4.2.10)
Operon carB
  Element: TGTTTTATTTAATGC... at -147 (score 19.7)
  carB (Sez_1123): Carbamoyl-phosphate synthase large chain (EC 6.3.5.5)
Operon pyrR-pyrP-pyrB-carA
  Element: ATATTCCTTTAAAAC... at -148 (score 69.4)
  pyrR (Sez_1127): Uracil phosphoribosyltransferase (EC 2.4.2.9) / Pyrimidine operon regulatory protein PyrR
  pyrP (Sez_1126): Xanthine/uracil permease
  pyrB (Sez_1125): Aspartate carbamoyltransferase (EC 2.1.3.2)
  carA (Sez_1124): Carbamoyl-phosphate synthase small chain (EC 6.3.5.5)
Operon SAG2058
  Element: ATACCACTTTAATGA... at -183 (score 33.7)
  SAG2058 (Sez_1292): Predicted pyrimidine transporter, MFS superfamily
